MNXR118626: Lys-Lys/Arg-Xaa endopeptidase

Reaction: a peptide with an internal L-Lys-L-Arg motif (MNXM148822) + H2O (WATER) = a peptide with lysine-arginine at the C-terminal (MNXM148832) + N-terminal L-alpha-amino-acid residue (MNXM729029)
Mass and charge balanced.
EC numbers: 3.4.21.121 (Lys-Lys/Arg-Xaa endopeptidase)

The same reaction in each source database:
- MetaCyc RXN-14342: a peptide with an internal L-Lys-L-Arg motif + H2O => a peptide with lysine-arginine at the C-terminal + a peptide
